IL10RB (interleukin 10 receptor, beta)
Signalling relations curated in SPIKE. Organism: Homo sapiens.

Member of: IL10R (complex); Cytokine receptors (family); IL-22R (complex)